LRRC1 (leucine rich repeat containing 1)
Signalling relations curated in SPIKE. Organism: Homo sapiens.

- Interacts with: CEP126 (Y2H) [PMID 16169070, 17145710]; CRMP1 (IP) [PMID 16169070]